Possible Homo sapiens genes, matched automatically to the figure's text: SHB, MTOR, ULK1, ULK2, ATG3, ATG7, SIRT1, ATG5, ATG12, UVRAG, NDUFA13, BECN1

Caption: Hepatotropic oncogenic viruses and their impact on autophagy regulation. Hepatitis B virus (HBV) and hepatitis C virus (HCV) interfere with the autophagy pathway at different steps and depending on the stage of their disease. During infection, both viruses induce autophagosome formation and, at the same time, impair the maturation of the autophagic vesicles to favor viral replication. In particular, at the early stage of infection, HCV is able to block autophagy through Rubicon upregulation (1), while later, the virus restored autophagy completion through UVRAG induction (2). HBV and HCV induce mitophagy. In hepatocellular carcinoma (HCC) development and progression, autophagy is mostly inhibited by both viruses, but HCV mediates the activation of chaperone-mediated autophagy (CMA).
Paper: Regulation of Autophagy in Cells Infected With Oncogenic Human Viruses and Its Impact on Cancer Development. Tiziana Vescovo, et al. Front Cell Dev Biol. 2020;8:47. PMC7059124, FIGURE 4
Pathway figure: Hepatotropic oncogenic viruses and their impact on autophagy regulation
